Phosphatidylethanolamine biosynthesis in Chlorobium phaeobacteroides (strain BS1)

Class: Phospholipid metabolism

Sub-pathway: phosphatidylethanolamine from CDP-diacylglycerol
Step 2 of 2: Phosphatidylserine decarboxylase proenzyme, gene psd (Cphamn1_0597), UniProt B3EMS8, EC 4.1.1.65
  a 1,2-diacyl-sn-glycero-3-phospho-L-serine + H(+) = a 1,2-diacyl-sn-glycero-3-phosphoethanolamine + CO2 [RHEA:20828]
  Cofactors: pyruvate
  Location: Cell membrane; Peripheral membrane protein
  Function: Catalyzes the formation of phosphatidylethanolamine (PtdEtn) from phosphatidylserine (PtdSer).
  Evidence for the pathway: by sequence model
